Caption: a-b The three-dimensional structures of the wild-type and the p.Glu756Ter mutant proteins of NOTCH1 predicted using Swiss Model (https://swissmodel.expasy.org/repository/uniprot/P46531?template=2he0) and shown in Pymol. The p.Glu756Ter nonsense variant leads to the loss of 1800 amino acids, including part of the purple region (extracellular domain), all of the green region (intracellular domain), and the yellow region (transmembrane domain). c Structure diagram of the NOTCH1 receptor, with an arrow indicating the location of the novel nonsense variant p.Glu756Ter discovered in this study. EGF repeats (36), 36 tandem epidermal growth factor-like repeat sequences; LNR, LIN12-NOTCH repeats; HD, heterodimerization domain; NRR, negative regulatory region; TMD, transmembrane domain; RAM, RBPjκ association module; NLSs, nuclear localization sequences; ANK, seven ankyrin repeats; PEST, harbors conserved proline/glutamic acid/serine/threonine-rich motifs; TAD, transactivation domain. RAM, ANK, NLSs, and TAD all belong to the intracellular domain (NICD). d Classic NOTCH signaling pathway: Newly synthesized Notch receptor is initially cleaved by furin-like convertases in the trans-Golgi network (S1 cleavage), and the EGF repeats of the extracellular domain (NECD) undergo glycosylation modifications, producing heterodimers (NOTCH1 extracellular domain-NOTCH1 transmembrane and intracellular domain) that bind to the cell surface through non-covalent interactions. NOTCH receptor is activated by binding to ligands expressed by adjacent cells, and ligand endocytosis generates mechanical forces to pull NOTCH, causing a conformational change that exposes the S2 cleavage site for metalloproteinase cleavage. NECD is internalized by ligand-mediated endocytosis and degraded by lysosomes. Subsequently, the remaining portion of NOTCH is cleaved by γ-secretase/presenilin at the S3 site. After cleavage, NICD is released and translocated to the nucleus of the signal-receiving cell and binds to the transcription factor CSL. NICD-CSL binding promotes the translocation of corepressor (Co-R) proteins and competes with other proteins for transcription coactivator (Co-A) mastermind (MAML). The CSL-NICD-MAML complex recruits other CO-As to induce the transcription of target genes
Paper: A novel NOTCH1 nonsense variant in a bicuspid aortic valve family with intrafamilial clinical heterogeneity. Qian Chen, et al. BMC Cardiovasc Disord. 2025;25(NA). PMC12482243, F2
Pathway figure: a-b The three-dimensional structures of the wild-type and the p
